Pathway: heme A biosynthesis
Organism: Ehrlichia ruminantium (strain Gardel)

Class: Porphyrin-containing compound metabolism

Sub-pathway: heme A from heme O
Step 1 of 1: Heme A synthase, gene ctaA (ERGA_CDS_07310), UniProt Q5FG54, EC 1.17.99.9
  Fe(II)-heme o + 2 A + H2O => Fe(II)-heme a + 2 AH2 [RHEA:63388]
  Cofactors: heme b
  Location: Cell membrane; Multi-pass membrane protein
  Function: Catalyzes the conversion of heme O to heme A by two successive hydroxylations of the methyl group at C8. The first hydroxylation forms heme I, the second hydroxylation results in an unstable dihydroxymethyl group, which spontaneously dehydrates, resulting in the formyl group of heme A.
  Evidence for the pathway: by sequence model
